Reaction: H(+) [side 1] + ADP [side 1] + ferroxamine [side 1] + phosphate [side 1] = ATP [side 1] + ferroxamine [side 2] + H2O [side 1]
Mass and charge balanced. Transport between compartments.
Compounds:
- H(+) (MNXM1; mnx:PROTON), H, charge 1, SMILES [H+]
- ADP (MNXM40333; chebi:456216), C10H12N5O10P2, charge -3, SMILES NC1=NC=NC2=C1N=CN2[C@@H]1O[C@H](COP(=O)([O-])OP(=O)([O-])[O-])[C@@H](O)[C@H]1O
- ferroxamine (MNXM730516; metacycM:CPD0-2124), C25H45FeN6O8, charge 3, SMILES CC(=O)N1CCCCCNC(=O)CCC(=O)N2CCCCCNC(=O)CCC(=O)N(CCCCCN)O[Fe+3](O1)O2
- phosphate (MNXM9; chebi:43474), HO4P, charge -2, SMILES [H]OP(=O)([O-])[O-]
- ATP (MNXM3; chebi:30616), C10H12N5O13P3, charge -4, SMILES NC1=NC=NC2=C1N=CN2[C@@H]1O[C@H](COP(=O)([O-])OP(=O)([O-])OP(=O)([O-])[O-])[C@@H](O)[C@H]1O
- H2O (WATER; mnx:WATER), H2O, charge 0, SMILES [H]O[H]

The same reaction in each source database:
- ModelSEED: H2O [inside] + ATP [inside] + Ferroxamine [outside] = ADP [inside] + Phosphate [inside] + H+ [inside] + Ferroxamine [inside]

Names: Ferroxamine transport via ABC system; FERXAabc; ferroxamine transport via ABC system; ferroxamine transport via ABC system (periplasm); FEOXAMabcpp

Source identifiers: ModelSEED rxn05558, ModelSEED rxn08509
MetaNetX MNXR152160
